ZCCHC12 (zinc finger, CCHC domain containing 12)
Signalling relations curated in SPIKE. Organism: Homo sapiens.

- Interacts with: APPBP2 (IP) [PMID 16189514]